Ligand: Efna2
Organism: Rattus norvegicus

Receptors in cell-cell communication lists:
- Epha1: listed by ConnectomeDB2025; inferred from the human pair; PMID 22568954
- Epha10: listed by ConnectomeDB2025; inferred from the human pair; PMID 15777695
- Epha2: listed by ConnectomeDB2025; inferred from the human pair; PMID 15777695, 22568954, 8755474
- Epha3 (Ephrin type-A receptor 3): listed by ConnectomeDB2025; inferred from the human pair; PMID 22568954, 9751130
- Epha4: listed by ConnectomeDB2025; inferred from the human pair; PMID 22568954
- Epha5 (Ephrin type-A receptor 5): listed by ConnectomeDB2025; inferred from the human pair; PMID 10531456, 22568954
- Epha6 (Ephrin type-A receptor 6): listed by ConnectomeDB2025; inferred from the human pair; PMID 22568954
- Epha7 (Ephrin type-A receptor 7): listed by ConnectomeDB2025; PMID 10366629, 22568954
- Epha8 (Ephrin type-A receptor 8 (Fragment)): listed by ConnectomeDB2025; inferred from the human pair; PMID 22568954
- Ephb2: listed by ConnectomeDB2025; inferred from the human pair; PMID 22568954